Relations of Homo sapiens SPR in PhosphoSitePlus, through Pathway Commons

SPR has its phosphorylation controlled by CAMK2A [PMID 11825621, 27251275].